Organism: Moraxellaceae
Source: RegPrecise 3
Regulator type: Transcription factor
Regulation mode: activator (repressor)
Genomes: Acinetobacter sp. ADP1 (2 genes); Acinetobacter baumannii AB0057 (2 genes)
Most common sites: ACCTCAAGTTAACTTGAGCT, ACCTCAACTTAAGTTGAGGT

Regulated gene orthologs, most conserved first:
- PF01042 (Endoribonuclease L-PSP): 2 of 2 genomes (ACIAD3083, AB57_0668)
- PF07690 (Permease of the major facilitator superfamily): 2 of 2 genomes (ACIAD3084, AB57_0667)

Regulog: SoxR - Moraxellaceae
Biological process: Superoxide stress response
Effector: Paraquat
Regulator family: MerR
